A KEGG ortholog group

Functional classification:
- KEGG Orthology (KO) > Not Included in Pathway or Brite > Unclassified: genetic information processing > Viral proteins

Name of this ortholog: Autographiviridae endonuclease
KEGG ortholog K27285
